Automatic matches of the figure's words to Homo sapiens gene names (unchecked): RAF1, BRAF, KRAS, MAP2K1, MAPK3

Caption: Targeting mutant B-RAF. Inhibitors specific for mutant B-RAF shut down signalling through the RAF-MEK-ERK pathway in cancer cells with activating mutations in B-RAF (V600E), but activate signalling through this pathway in cells with GOF RAS mutations.
Paper: Protein Kinase Signalling Networks in Cancer. John Brognard, et al. Curr Opin Genet Dev. ;21(1):4-11. PMC3038181, F2
Pathway figure: Targeting mutant B-RAF
